1-palmitoyl-2-oleoyl-glycero-3-phosphatidic acid
Rattus norvegicus, Comparative Toxicogenomics Database, MeSH C103238

Effects on cell and tissue processes:
- 1-palmitoyl-2-oleoyl-glycero-3-phosphatidic acid results in increased calcium ion import, in Myocytes, Cardiac, Cells, Cultured (PMID 28086193)
- linsidomine promotes the reaction [1-palmitoyl-2-oleoyl-glycero-3-phosphatidic acid results in increased calcium ion import], in Myocytes, Cardiac, Cells, Cultured (PMID 28086193)
